Regulog: HrcA - Cyanobacteria
Species: Cyanobacteria
Database: RegPrecise 3
Biological process: Heat shock response
Effector: Heat shock
Regulator family: HrcA
Regulator type: Transcription factor
Regulation mode: repressor
Genomes: Synechococcus elongatus PCC 7942 (2 genes); Synechocystis sp. PCC 6803 (3 genes); Synechococcus sp. PCC 7002 (4 genes); Cyanothece sp. PCC 8801 (3 genes); Cyanothece sp. ATCC 51142 (4 genes); Prochlorococcus marinus str. MIT 9313 (2 genes); Synechococcus sp. WH 8102 (3 genes); Nostoc sp. PCC 7120 (4 genes); Thermosynechococcus elongatus BP-1 (2 genes); Trichodesmium erythraeum IMS101 (4 genes); Gloeobacter violaceus PCC 7421 (4 genes); Synechococcus sp. JA-3-3Ab (3 genes); Cyanothece sp. PCC 7425 (3 genes); Microcystis aeruginosa NIES-843 (3 genes)
Most common sites: TTAGCACTC-(9)-GAGTGCTAA, CTAGCACTC-(9)-GAGTGCTAA, TTAGCAGTC-(9)-GAGTGCTAA, TTAGCACTC-(9)-AACTGCTAA, TTAGCACTC-(9)-AAGTGCTAA, TTGGCACTC-(9)-GAGTGCTAC

Regulated gene orthologs, most conserved first:
- groES (Heat shock protein 60 family co-chaperone GroES): 14 of 14 genomes (Synpcc7942_2314, slr2075, SYNPCC7002_A2457, PCC8801_2855, cce_1343, PMT1450, SYNW0513, alr3661, null, Tery_4326, gvip396, CYA_1406, Cyan7425_5138, MAE_46070)
- groEL (Heat shock protein 60 family chaperone GroEL): 14 of 14 genomes (Synpcc7942_2313, slr2076, SYNPCC7002_A2458, PCC8801_2854, cce_1344, PMT1449, SYNW0514, alr3662, null, Tery_4327, gvip397, CYA_1407, Cyan7425_5137, MAE_46080)
- groEL2 (Heat shock protein 60 family chaperone GroEL): 9 of 14 genomes (sll0416, SYNPCC7002_A0147, PCC8801_1190, cce_3330, alr1896, Tery_0270, CYA_0332, Cyan7425_2334, MAE_03410)
- SYNPCC7002_A0107 (Conserved hypothetical protein): 5 of 14 genomes (SYNPCC7002_A0107, cce_0796, SYNW2498, all4757, Tery_2626)
